MNXR181704: aldehyde dehydrogenase [NAD(P)+]

Reaction: NADH + (5Z,8Z,11Z,14Z)-eicosatetraenoate = dehydroabietadienal + NAD(+) + H2O
Not balanced or not checked.
EC numbers: 1.2.1.5 (aldehyde dehydrogenase [NAD(P)(+)])

The same reaction in each source database:
- ModelSEED rxn36386 (aldehyde dehydrogenase [NAD(P)+]; ALDEHYDE-DEHYDROGENASE-NADORNOP+-RXN.c.metaexp.ARACHIDONIC_ACID_CPD-8724_NAD_NADH; ALDH; aldehyde:NAD(P)+ oxidoreductase): H2O + NAD + 2 H+ + dehydroabietadienal = NADH + Arachidonate
